binospirone mesylate
Homo sapiens, Comparative Toxicogenomics Database, MeSH C063249

Interactions in context:
- binospirone mesylate binds to and results in increased activity of HTR1A protein (PMID 15482641)
